SynGO synapse annotation of Fbxo2
GO-CAM causal activity model. Organism: Mus musculus.
Rationale: Fig.4: "Activity-dependent degradation of NR1 by Fbx2" - "To evaluate possible roles for Fbx2 in this process, we overexpressed GFP-tagged Fbx2(WT) or Fbx2(ΔF) in hippocampal cultured neurons and recorded NMDA-receptor-mediated currents in outside-out somatic membrane patches (Fig. 4 a and b). These patches contain extrasynaptic NMDA receptors." - "We found a 2-fold increase in NMDA-receptor-mediated responses in neurons expressing Fbx2(ΔF) that were treated with the GABAA-receptor antagonist BIC (30.6 ± 5.3 pA, n = 16 vs. 14.3 ± 0.6 pA, n = 7 in uninfected cells). This effect was activity-dependent, because Fbx2(ΔF) overexpression did not affect NMDA currents under control conditions or in cultures treated with TTX (control, 19.8 ± 2.9 pA, n = 15; TTX, 13.2 ± 2.1 pA, n = 14). Overexpression of Fbx2(WT) did not affect NMDA currents (control, 13.5 ± 2.6 pA, n = 5; BIC, 13.4 ± 2.4 pA, n = 7; TTX, 12.8 ± 2.0 pA, n = 7). Paralleling these electrophysiological changes, we found that Fbx2(ΔF) dramatically increased NR1 immunoreactivity in somatic regions of neurons treated with BIC (256 ± 24%) (Fig. 4c). We also detected activity-dependent ubiquitination of NR1 (Fig. 4d).". Experimental description: - Over-expressed Fbx2 is of mouse species: "OS7 cells were transfected with pools of clones from a mouse-brain cDNA library " - Species of the neurons is (traced back to PMID:11298789): "he primary cultures of rat hippocampal or corticalneurons were prepared essentially as described (Ono et al., 1998)."
Gene products: Fbxo2

Annotated activities:
1. activity of Fbxo2 [cell-based assay, confocal microscopy, direct assay, immunodetection assay, over expression analysis: PMID 15809437]
   part of: regulation of protein catabolic process at postsynapse, modulating synaptic transmission (occurs in glutamatergic synapse (part of hippocampal formation)) [PMID 15809437]